CellML model, repository Nagentharao/FYP-MAPK: hatakeyama_model_2003

Publication: PMID 12691603

Checked model in COR. Added a couple of initial values, corrected the unit definitions and also several units in several equations.
The model now runs in PCEnv to replicate the published results - we think! The only question mark is over how the variables are expressed - as nM in the model and then as %s in the figures. We're not sure why there's this difference.

Component geometry
  values: kf5 = 0.1 second order rate constant, kb5 = 1 first order rate constant, kf23 = 0.1 second order rate constant, kb23 = 2 first order rate constant, kf14 = 0.00673 first order rate constant, k14 = 8.07 nm, kf29 = 507 second order rate constant, kb29 = 234 first order rate constant
Component PI3K
  values: kf1 = 0.0012 second order rate constant, kb1 = 0.00076 first order rate constant, kf2 = 0.01 second order rate constant, kb2 = 0.1 first order rate constant, kf3 = 1 first order rate constant, kb3 = 0.01 first order rate constant, kf34 = 0.001 first order rate constant, kb34 = 0 first order rate constant, V4 = 62.5 flux, k4 = 50 nm, kf6 = 20 first order rate constant, kb6 = 5 first order rate constant, kf7 = 60 second order rate constant, kb7 = 546 first order rate constant, kf8 = 2040 first order rate constant, kb8 = 15700 second order rate constant, kf9 = 40.8 first order rate constant, kb9 = 0 second order rate constant, V10 = 0.0154 flux, k10 = 340 nm, kf24 = 9.85 first order rate constant, kb24 = 0.0985 first order rate constant, kf25 = 45.8 first order rate constant, kb25 = 0.047 second order rate constant, V26 = 2620 flux, k26 = 3680 nm, R = 79.6 nm, Shc = 1060 nm, PI3K = 8.16 nm, HRG = 330 nm, R_HRG = 0 nm, R_HRG2 = 0 nm, Internalisation = 0 nm, RP = 0 nm, R_Shc = 0 nm, R_ShP = 0 nm, ShP = 0 nm, R_ShGS = 0 nm, ShGS = 0 nm, GS = 10.5 nm, R_PI3K = 0 nm, R_PI3Kstar = 0 nm, PI3Kstar = 0 nm, two = 2
  d(R)/dtime = (-kf1) * R * HRG + kb1 * R_HRG
  d(HRG)/dtime = (-kf1) * R * HRG + kb1 * R_HRG
  d(R_HRG)/dtime = kf1 * R * HRG - kb1 * R_HRG - two * (kf2 * R_HRG * R_HRG - kb2 * R_HRG2)
  d(R_HRG2)/dtime = kf2 * R_HRG * R_HRG - kb2 * R_HRG2 - (kf3 * R_HRG2 - kb3 * RP) + V4 * RP / (k4 + RP)
  d(RP)/dtime = kf3 * R_HRG2 - kb3 * RP - V4 * RP / (k4 + RP) - (kf5 * RP * Shc - kb5 * R_Shc) + kf8 * R_ShGS - kb8 * ShGS * RP - (kf23 * RP * PI3K - kb23 * R_PI3K) + kf25 * R_PI3Kstar - kb25 * RP * PI3Kstar - (kf34 * RP - kb34 * Internalisation)
  d(Internalisation)/dtime = kf34 * RP - kb34 * Internalisation
  d(R_Shc)/dtime = kf5 * RP * Shc - kb5 * R_Shc - (kf6 * R_Shc - kb6 * R_ShP)
  d(Shc)/dtime = -(kf5 * RP * Shc - kb5 * R_Shc) + V10 * ShP / (k10 + ShP)
  d(R_ShP)/dtime = kf6 * R_Shc - kb6 * R_ShP - (kf7 * R_ShP * GS - kb7 * R_ShGS)
  d(GS)/dtime = -(kf7 * R_ShP * GS - kb7 * R_ShGS) + kf9 * ShGS - kb9 * GS * ShP
  d(ShP)/dtime = kf9 * ShGS - kb9 * GS * ShP - V10 * ShP / (k10 + ShP)
  d(R_ShGS)/dtime = kf7 * R_ShP * GS - kb7 * R_ShGS - (kf8 * R_ShGS - kb8 * ShGS * RP)
  d(ShGS)/dtime = kf8 * R_ShGS - kb8 * ShGS * RP - (kf9 * ShGS - kb9 * GS * ShP)
  d(R_PI3K)/dtime = kf23 * RP * PI3K - kb23 * R_PI3K - (kf24 * R_PI3K - kb24 * R_PI3Kstar)
  d(PI3K)/dtime = -(kf23 * RP * PI3K - kb23 * R_PI3K) + V26 * PI3Kstar / (k26 + PI3Kstar)
  d(R_PI3Kstar)/dtime = kf24 * R_PI3K - kb24 * R_PI3Kstar - (kf25 * R_PI3Kstar - kb25 * RP * PI3Kstar)
  d(PI3Kstar)/dtime = kf25 * R_PI3Kstar - kb25 * RP * PI3Kstar - V26 * PI3Kstar / (k26 + PI3Kstar)
  RP_normalised = 2.5125 * (R_PI3K + R_PI3Kstar + R_Shc + R_ShGS + R_ShP + RP)
Component RasGDPtoRasGTP
  values: RasGTP = 0 nm, kf11 = 0.222 first order rate constant, k11 = 0.181 nm, V12 = 0.289 flux, k12 = 0.0571 nm, RasGDP = 120 nm
  d(RasGDP)/dtime = (-kf11) * ShGS * RasGDP / (k11 + RasGDP) + V12 * RasGTP / (k12 + RasGTP)
  d(RasGTP)/dtime = kf11 * ShGS * RasGDP / (k11 + RasGDP) - V12 * RasGTP / (k12 + RasGTP)
Component RAF
  values: RAF_star = 0 nm, kf13 = 1.53 first order rate constant, k13 = 11.7 nm, E = 7 nm, RAF = 96.1 nm
  d(RAF)/dtime = kf14 * (Akt_PIPP + E) * RAF_star / (k14 + RAF_star) - kf13 * RasGTP * RAF / (k13 + RAF)
  d(RAF_star)/dtime = (-kf14) * (Akt_PIPP + E) * RAF_star / (k14 + RAF_star) + kf13 * RasGTP * RAF / (k13 + RAF)
Component Akt
  values: Akt_PIPP = 0 nm, kf27 = 16.9 first order rate constant, k27 = 39.1 nm, V28 = 17000 flux, k28 = 9.02 nm, V30 = 20000 flux, k30 = 80000 nm, kf31 = 0.107 first order rate constant, k31 = 4.35 nm, V32 = 20000 flux, k32 = 80000 nm, kf33 = 0.211 first order rate constant, k33 = 12 nm, k16 = 2200 nm, k18 = 60 nm, P = 895 nm, PIP3 = 0 nm, Akt = 8.68 nm, Akt_PIP3 = 0 nm, Akt_PIP = 0 nm, PP2A = 11.4 nm, one = 1
  d(P)/dtime = V28 * PIP3 / (k28 + PIP3) - kf27 * PI3Kstar * P / (k27 + P)
  d(PIP3)/dtime = (-V28) * PIP3 / (k28 + PIP3) + kf27 * PI3Kstar * P / (k27 + P) - (kf29 * PIP3 * Akt - kb29 * Akt_PIP3)
  d(Akt)/dtime = -(kf29 * PIP3 * Akt - kb29 * Akt_PIP3)
  d(Akt_PIP3)/dtime = kf29 * PIP3 * Akt - kb29 * Akt_PIP3 - V30 * Akt_PIP3 / (k30 * (one + Akt_PIP / k32) + Akt_PIP3) + kf31 * PP2A * Akt_PIP / (k31 * (one + MEKP / k16 + MEKPP / k18 + Akt_PIPP / k33) + Akt_PIP)
  d(Akt_PIP)/dtime = V30 * Akt_PIP3 / (k30 * (one + Akt_PIP / k32) + Akt_PIP3) - kf31 * PP2A * Akt_PIP / (k31 * (one + MEKP / k16 + MEKPP / k18 + Akt_PIPP / k33) + Akt_PIP) - V32 * Akt_PIP / (k32 * (one + Akt_PIP3 / k30) + Akt_PIP) + kf33 * PP2A * Akt_PIPP / (k33 * (one + MEKP / k16 + MEKPP / k18 + Akt_PIP / k31) + Akt_PIPP)
  d(Akt_PIPP)/dtime = V32 * Akt_PIP / (k32 * (one + Akt_PIP3 / k30) + Akt_PIP) - kf33 * PP2A * Akt_PIPP / (k33 * (one + MEKP / k16 + MEKPP / k18 + Akt_PIP / k31) + Akt_PIPP)
  Akt_PIPP_normalised = 11.52 * Akt_PIPP
Component MEK
  values: MEKPP = 0 nm, PP2A = 11.4 nm, MEKP = 0 nm, MEK = 119 nm, kf15 = 3.5 first order rate constant, k15 = 317 nm, kf16 = 0.058 first order rate constant, k16 = 2200 nm, kf17 = 2.9 first order rate constant, k17 = 317 nm, kf18 = 0.058 first order rate constant, k18 = 60 nm, k31 = 4.35 nm, k33 = 12 nm, one = 1
  d(MEK)/dtime = (-kf15) * RAF_star * MEK / (k15 * (one + MEKP / k17) + MEK) + kf16 * PP2A * MEKP / (k16 * (one + MEKPP / k18 + Akt_PIP / k31 + Akt_PIPP / k33) + MEKP)
  d(MEKP)/dtime = kf15 * RAF_star * MEK / (k15 * (one + MEKP / k17) + MEK) - kf16 * PP2A * MEKP / (k16 * (one + MEKPP / k18 + Akt_PIP / k31 + Akt_PIPP / k33) + MEKP) - kf17 * RAF_star * MEKP / (k17 * (one + MEK / k15) + MEKP) + kf18 * PP2A * MEKPP / (k18 * (one + MEKP / k16 + Akt_PIP / k31 + Akt_PIPP / k33) + MEKPP)
  d(MEKPP)/dtime = kf17 * RAF_star * MEKP / (k17 * (one + MEK / k15) + MEKP) - kf18 * PP2A * MEKPP / (k18 * (one + MEKP / k16 + Akt_PIP / k31 + Akt_PIPP / k33) + MEKPP)
  MEKPP_normalised = 0.84 * MEKPP
Component ERK
  values: MKP3 = 2.4 nm, ERK = 1010 nm, ERKP = 0 nm, ERKPP = 0 nm, kf19 = 9.5 first order rate constant, k19 = 146000 nm, kf20 = 0.3 first order rate constant, k20 = 160 nm, kf21 = 16 first order rate constant, k21 = 146000 nm, kf22 = 0.27 first order rate constant, k22 = 60 nm, one = 1
  d(ERK)/dtime = (-kf19) * MEKPP * ERK / (k19 * (one + ERKP / k21) + ERK) + kf20 * MKP3 * ERKP / (k20 * (one + ERKPP / k22) + ERKP)
  d(ERKP)/dtime = kf19 * MEKPP * ERK / (k19 * (one + ERKP / k21) + ERK) - kf20 * MKP3 * ERKP / (k20 * (one + ERKPP / k22) + ERKP) - kf21 * MEKPP * ERKP / (k21 * (one + ERK / k19) + ERKP) + kf22 * MKP3 * ERKPP / (k22 * (one + ERKP / k20) + ERKPP)
  d(ERKPP)/dtime = kf21 * MEKPP * ERKP / (k21 * (one + ERK / k19) + ERKP) - kf22 * MKP3 * ERKPP / (k22 * (one + ERKP / k20) + ERKPP)
  ERKPP_normalised = 0.099 * ERKPP